MNXR130293: fructose-2,6-bisphosphate 2-phosphatase

Reaction: beta-D-fructose 2,6-bisphosphate (MNXM739220) + H2O (WATER) = keto-D-fructose 6-phosphate (MNXM89629) + phosphate (MNXM9)
Mass and charge balanced.
Compounds:
- beta-D-fructose 2,6-bisphosphate (MNXM739220; chebi:58579), C6H10O12P2, charge -4, SMILES O=P([O-])([O-])OC[C@H]1O[C@@](CO)(OP(=O)([O-])[O-])[C@@H](O)[C@@H]1O
- H2O (WATER; mnx:WATER), H2O, charge 0, SMILES [H]O[H]
- keto-D-fructose 6-phosphate (MNXM89629; chebi:57579), C6H11O9P, charge -2, SMILES O=C(CO)[C@@H](O)[C@H](O)[C@H](O)COP(=O)([O-])[O-]
- phosphate (MNXM9; chebi:43474), HO4P, charge -2, SMILES [H]OP(=O)([O-])[O-]
EC numbers: 3.1.3.46 (fructose-2,6-bisphosphate 2-phosphatase)

The same reaction in each source database:
- SABIO-RK 1118: H2O + D-Fructose 2,6-bisphosphate = Phosphate + D-Fructose 6-phosphate
- SABIO-RK 6734: H2O + beta-D-Fructose 2,6-bisphosphate = Phosphate + D-Fructose 6-phosphate
- VMH FBP26: Water + beta-D-fructofuranose 2,6-bisphosphate(4-) => hydrogenphosphate + D-Fructose 6-phosphate
